Text mining of the figure suggests these Homo sapiens genes: BACE1, APP, FLG, AN
Text mining of the figure suggests these Mus musculus genes: Bace1, App, Flg

Caption: Hypothetical theoretical pathway figure of FLG and its mutant FLG (Ser742Tyr) on Aβ42 accumulation.
Paper: Rare Variant Analysis and Molecular Dynamics Simulation in Alzheimer’s Disease Identifies Exonic Variants in FLG. Weixue Xiong, et al. Genes (Basel). 2022 May;13(5):838. PMC9141140, F4
Pathway figure: Rare Variant Analysis and Molecular Dynamics Simulation in Alzheimer’s Disease Identifies Exonic Variants in FLG
